Causal activity model. Organism: Danio rerio.

1. activity of slc20a1a [mutant phenotype: PMID 32850778]
   is causally upstream of or within cloaca development [mutant phenotype: PMID 32850778]

2. activity of slc20a1a [mutant phenotype: PMID 32850778]
   is causally upstream of or within kidney development [mutant phenotype: PMID 32850778]

Gene products: slc20a1a

Model: urinary tract and cloaca development enabled by slc20a1a (D.rerio)